MNXR193082: reaction in the MetaNetX namespace

Reaction: CO2 (MNXM13) + N,O-dimethylhydroxylamine (MNXM149119) + 4-chloroaniline (MNXM6873) = Monolinuron (MNXM724982) + H2O (WATER)
Mass and charge balanced.
Compounds:
- CO2 (MNXM13; chebi:16526), CO2, charge 0, SMILES O=C=O
- N,O-dimethylhydroxylamine (MNXM149119; metacycM:CPD-16759), C2H7NO, charge 0, SMILES CNOC
- 4-chloroaniline (MNXM6873; chebi:20331), C6H6ClN, charge 0, SMILES NC1=CC=C(Cl)C=C1
- Monolinuron (MNXM724982; chebi:81965), C9H11ClN2O2, charge 0, SMILES CON(C)C(=O)NC1=CC=C(Cl)C=C1
- H2O (WATER; mnx:WATER), H2O, charge 0, SMILES [H]O[H]
EC numbers: 3.5.1.M20; 3.5.1.M21

The same reaction in each source database:
- MetaCyc RXN-21374: monolinuron + H2O => N,O-dimethylhydroxylamine + CO2 + 4-chloroaniline
